Organism: Pseudomonas aeruginosa PAO1
Location: Cytoplasmic
General function: response to stress

Gene Ontology
Process: response to stress

Protein: hypothetical protein (PA4328)